Relations of Homo sapiens BBS4 in Comparative Toxicogenomics Database, through Pathway Commons
Gene-to-gene relations here were derived automatically, often by joining two papers through a shared chemical. They need not mean that one gene acts on the other.

BBS4 has its state changed by CXCL8 [PMID 25435355, 28238931]; HSPA1A [PMID 25435355, 31730894].
BBS4 is affected by (-)-epigallocatechin 3-gallate [PMID 22079256]; 17beta-hydroxy-5alpha-androstan-3-one [PMID 29581250]; Resveratrol [PMID 23557933]; aflatoxin B1 [PMID 19770486, 21641981, 22100608]; atrazine [PMID 22378314]; benzo[a]pyrene [PMID 25435355, 27901495]; cisplatin [PMID 27392435]; copper(II) sulfate [PMID 19549813]; cyclosporin A [PMID 20106945, 25562108, 27989131]; dicrotophos [PMID 28302478]; disodium selenite [PMID 18175754]; ethyl methanesulfonate [PMID 23649840]; formaldehyde [PMID 23649840]; leflunomide [PMID 28988120]; methyl methanesulfonate [PMID 23649840]; potassium chromate [PMID 22079256]; quercetin [PMID 21632981]; testosterone [PMID 33359661]; valproic acid [PMID 23179753, 24935251].